MNXR199483: cysteine desulfurase

Reaction: L-alanine (MNXM1105732) + a [molybdopterin synthase sulfurtransferase]-S-sulfanyl-L-cysteine (MNXM1562968) = a [molybdopterin synthase sulfurtransferase]-L-cysteine (MNXM1562967) + L-cysteine (MNXM738068)
Mass and charge balanced.
Compounds:
- L-alanine (MNXM1105732; chebi:57972), C3H7NO2, charge 0, SMILES C[C@H]([NH3+])C(=O)[O-]
- a [molybdopterin synthase sulfurtransferase]-S-sulfanyl-L-cysteine (MNXM1562968; metacycM:MOCS3-Cysteine-Persulfide), C3H5NOS2*2, charge 0, SMILES [*]N[C@@H](CSS)C([*])=O
- a [molybdopterin synthase sulfurtransferase]-L-cysteine (MNXM1562967; metacycM:MOCS3-Cysteine), C3H5NOS*2, charge 0, SMILES [*]N[C@@H](CS)C([*])=O
- L-cysteine (MNXM738068; chebi:35235), C3H7NO2S, charge 0, SMILES [NH3+][C@@H](CS)C(=O)[O-]
EC numbers: 2.8.1.7 (cysteine desulfurase)

The same reaction in each source database:
- MetaCyc RXN-22698: L-cysteine + a [molybdopterin synthase sulfurtransferase]-L-cysteine => L-alanine + a [molybdopterin synthase sulfurtransferase]-S-sulfanyl-L-cysteine
